Lateral root primordium, root
Zea mays, GreenCells

Tissue: root

Published markers (2):
- Zm00001d031451: ub2; PCMDB
- Zm00001d052890: ub3; PCMDB
